MNXR133771: reaction in the MetaNetX namespace

Reaction: Reduced acceptor (MNXM1102420) + 2,3-Dehydroacyl-CoA (MNXM741123) = Acyl-CoA (MNXM729254) + Acceptor (MNXM8975)
Not balanced or not checked.
EC numbers: 1.3.8

The same reaction in each source database:
- SABIO-RK 853: Acyl-CoA + Acceptor = Reduced acceptor + 2,3-Dehydroacyl-CoA
